Signed pathway graph from Reactome. Organism: Homo sapiens.

- O2 activates or gives rise to (+) H2O2; NH3; 3-Methoxy-4-hydroxyphenylglycol; Dehydroascorbate; Arterenol; H2O
- Vitamin C activates or gives rise to (+) Dehydroascorbate; Arterenol; H2O
- ATP activates or gives rise to (+) ADP; H+
- H+ activates or gives rise to (+) ADP; H+
- Dopamine beta-oxygenase homotetramer (PQQ, copper cofactors) activates or gives rise to (+) H2O
- MAOA-FAD complex activates or gives rise to (+) 3-Methoxy-4-hydroxyphenylglycol
- SLC22A2 activates or gives rise to (+) Arterenol
- Dopamine activates or gives rise to (+) Dehydroascorbate; Arterenol; H2O
- H2O activates or gives rise to (+) H2O2; NH3; 3-Methoxy-4-hydroxyphenylglycol
- Arterenol is released or formed from Docked Noradrenalin loaded synaptic vesicle
- Arterenol activates or gives rise to (+) H2O2; NH3; 3-Methoxy-4-hydroxyphenylglycol
- CPLX1 is released or formed from Docked Noradrenalin loaded synaptic vesicle
- Docked Noradrenalin loaded synaptic vesicle is a complex of RIMS1, UniProt:P60880-1 SNAP25, UniProt:P61764-1 STXBP1, Noradrenalin loaded synaptic vesicle, UniProt:Q16623-3 STX1A, CPLX1
- Rab3-RIM complex is a complex of Docked Noradrenalin loaded synaptic vesicle
- SYT1 is released or formed from Docked Noradrenalin loaded synaptic vesicle
- UniProt:P61764-1 STXBP1 is released or formed from Docked Noradrenalin loaded synaptic vesicle
- SNARE complex is a complex of Docked Noradrenalin loaded synaptic vesicle
- SLC18A2 is released or formed from Docked Noradrenalin loaded synaptic vesicle
- SLC18A2 activates or gives rise to (+) Dopamine

Genes (8): CPLX1, RIMS1, SLC18A2, SLC22A2, SNAP25, STX1A, STXBP1, SYT1

Pathway: Norepinephrine Neurotransmitter Release Cycle